Reaction: L-alanine + L-valine + ATP = ADP + Ala Val + phosphate
Not balanced or not checked.

The same reaction in each source database:
- BiGG: ADP C10H12N5O10P2 + H+ + Phosphate + Ala Val C8H16N2O3 = L-Alanine + ATP C10H12N5O13P3 + L-Valine

Names: L amino acid ligase Ala Val

Source identifiers: BiGG LAAL11
MetaNetX MNXR145345
